Text mining of the figure suggests these Homo sapiens genes: BCR, SYK, CD19, PASK, PTEN, TSC2, BAD, RXRA, RBL2, FAR1, GAL
Text mining of the figure suggests these Mus musculus genes: Bcr, Syk, Cd19, Pask, Pten, Tsc2, Bad, tor, Rxra, tp, Rbl2, Far1, Gal

Caption: PI3K-AKT signaling pathway, KEGG pathway. KEGG, Kyoto Encyclopedia of Genes and Genomes. Copyright permission obtained.
Paper: Transcriptomic Profile of New Gene Markers Encoding Proteins Responsible for Structure of Porcine Ovarian Granulosa Cells. Jakub Kulus, et al. Biology (Basel). 2021 Nov;10(11):1214. PMC8615192, AF5
Pathway figure: Transcriptomic Profile of New Gene Markers Encoding Proteins Responsible for Structure of Porcine Ovarian Granulosa Cells
